Drug: Opium alkaloids and atropine (JP18)
KEGG drug D03863
Also called: Opium alkaloids hydrochloride and atropine sulfate hydrate; Opiato (TN)

Properties
  Component: Opium alkaloids hydrochlorides, Atropine sulfate

Efficacy
  Analgesic, Antitussive, Narcotic

Interactions
  DDI search

Class
  Analgesic
  DG01984  Opioid analgesics

Classification
  Drug groups > Analgesic > DG01984  Opioid analgesics
  Drugs listed in the Japanese Pharmacopoeia > Chemicals

Comment
  Injection
  Opium alkaloid

Cross-references
  PubChem: 17397948
